MNXR117370: RXN-12141.c

Reaction: 9(10)-EpODE (MNXM10465) + H2O (WATER) = 9,10-DiHODE (MNXM15097)
Mass and charge balanced.
Compounds:
- 9(10)-EpODE (MNXM10465; chebi:88441), C18H30O3, charge 0, SMILES CC/C=C\C/C=C\CC1OC1CCCCCCCC(=O)O
- H2O (WATER; mnx:WATER), H2O, charge 0, SMILES [H]O[H]
- 9,10-DiHODE (MNXM15097; chebi:88440), C18H32O4, charge 0, SMILES CC/C=C\C/C=C\CC(O)C(O)CCCCCCCC(=O)O
EC numbers: 3.3.2.10 (soluble epoxide hydrolase)

The same reaction in each source database:
- MetaCyc RXN-12141: (12Z,15Z)-9,10-epoxyoctadeca-12,15-dienoate + H2O => 9,10-DiHODE
- ModelSEED rxn22461 (RXN-12141.c): H2O + 9,10-epoxyoctadeca-12,15-dienoate = 9,10-dihydroxyoctadeca-12,15-dienoate
